Curated chemical-gene interactions, Comparative Toxicogenomics Database
Organism: Drosophila melanogaster

Effects on cell and tissue processes:
- [Atrazine affects trehalose metabolic process] which results in increased abundance of the compound (PMID 31319158)
- [Dichlorvos affects trehalose metabolic process] which results in increased abundance of the compound (PMID 31319158)
- [Ozone affects trehalose metabolic process] which affects the abundance of the compound (PMID 39151609)

Compound: Trehalose (MeSH D014199)
